MNXR180609: R_Bc9

Reaction: glycine = Glycine_biomass
Not balanced or not checked.
Compounds:
- glycine (MNXM29; chebi:57305), C2H5NO2, charge 0, SMILES [NH3+]CC(=O)[O-]
- Glycine_biomass (MNXM526011; seedM:cpd29797)

The same reaction in each source database:
- ModelSEED rxn34277 (R_Bc9): Glycine = Glycine_biomass
